GHSR1a-MC3R complex
Homo sapiens, CORUM

GHSR1a (Q92847-1) is a splice variant of GHSR.

Synonyms: GHSR1a-MC3R complex GHSR1a-Melanocortin receptor 3 complex
Functions: G protein-coupled receptor signaling pathway; energy homeostasis
Cell line: HEK293A cells
Purification: fluorescence microscopy; imaging technique
Reference: PMID 23161547

Subunits (2):
- GHSR (growth hormone secretagogue receptor): Growth hormone secretagogue receptor type 1
- MC3R (melanocortin 3 receptor): Melanocortin receptor 3
